A compound

Properties:
- Formula: C4H10O2
- Exact mass: 90.0681
- Mol weight: 90.12

Reactions:
- this compound + NAD+ <=> (S)-Acetoin + NADH + H+ (R10504, EC 1.1.1.-)
- this compound + NAD+ <=> (R)-Acetoin + NADH + H+ (R10505, EC 1.1.1.-)

Pathways:
- Butanoate metabolism (map00650)
- Biosynthesis of secondary metabolites (map01110)

The compound described above: meso-2,3-Butanediol
KEGG compound C20657

Cross-references:
- CAS: 5341-95-7
- PubChem: 172232379
- PDB-CCD: BU9[PDBj]
